Pathway figure: Schematic model illustrating the role of CDK12 in mediating OXA resistance in GC via the activation of the MAPK signaling pathway
Paper: CDK12 inhibition enhances oxaliplatin efficacy in gastric cancer by suppressing the MAPK signaling pathway. Dayin Huang, et al. J Gastrointest Oncol. 2025 Jun 23;16(3). PMC12261016, F6

Caption: Schematic model illustrating the role of CDK12 in mediating OXA resistance in GC via the activation of the MAPK signaling pathway. CDK12 overexpression activates the MAPK signaling pathway, leading to enhanced DNA damage repair and reduced sensitivity to OXA in GC. The pharmacological inhibition of CDK12 significantly suppresses MAPK pathway phosphorylation, thereby impairing DNA repair mechanisms and amplifying OXA-induced DNA damage. Targeting CDK12 may serve as a promising therapeutic strategy for overcoming chemoresistance and improve the clinical outcomes of OXA-based chemotherapy in GC. CDK12, cyclin-dependent kinase 12; GC, gastric cancer; OXA, oxaliplatin
